Reaction: beta-D-glucose + Alkyl cinnamate = 1-O-(trans-cinnamoyl)-beta-D-glucose + Alcohols
Not balanced or not checked.

The same reaction in each source database:
- ModelSEED: trans-Cinnamoyl beta-D-glucoside + Alcohols = beta-D-Glucose + Alkyl cinnamate

Names: alcohol O-cinnamoyltransferase; 1-O-trans-cinnamoyl-beta-D-glucopyranose:alcohol O-cinnamoyltransferase; 2.3.1.152-RXN.c
EC numbers: 2.3.1.152 (alcohol O-cinnamoyltransferase)
Source identifiers: ModelSEED rxn17461
MetaNetX MNXR174035
